Xylan degradation in Botrytis cinerea (strain B05.10) (Noble rot fungus) (Botryotinia fuckeliana)

Class: Glycan degradation

Member: Ethylene-inducing xylanase 1, gene EIX1, UniProt A0A384JXV5, EC 3.2.1.8
  Endohydrolysis of (1->4)-beta-D-xylosidic linkages in xylans.
  Evidence for the pathway: by sequence model
Member: Ethylene-inducing xylanase 2, gene EIX2, UniProt A0A384K474, EC 3.2.1.8
  Endohydrolysis of (1->4)-beta-D-xylosidic linkages in xylans.
  Function: Endo-1,4-beta-xylanase involved in the hydrolysis of xylan, a major structural heterogeneous polysaccharide found in plant biomass representing the second most abundant polysaccharide in the biosphere, after cellulose (By similarity). May act as an elicitor of plant defense responses in certain plants but does not exhibit any cell death when transiently expressed in N.benthamiana (PubMed:33205907).
  Evidence for the pathway: by sequence model
Member: Endo-1,4-beta-xylanase 11A, gene xyn11A, UniProt B3VSG7, EC 3.2.1.8
  Endohydrolysis of (1->4)-beta-D-xylosidic linkages in xylans. PMID:16185656, PMID:20184750
  Regulation: Significantly inhibited by the wheat xylanase inhibiting protein I (XIP-I) and the proteinaceous endoxylanase Triticum aestivum xylanase inhibitors I (TAXI-I), whereas no inhibition is detected with TAXI-II.
  Location: Secreted
  Evidence for the pathway: experimental (PMID:16185656, PMID:20184750)
